A KEGG module

## Reaction steps
1) L-Histidine => D-Histidine. L-Histidine <=> D-Histidine (R12313, EC 5.1.1.24); catalysed by histidine racemase (cntK, K01780).
2) D-Histidine => (2S)-2-Amino-4-{[(1R)-1-carboxy-2-(1H-imidazol-4-yl)ethyl]amino}butanoate. S-Adenosyl-L-methionine + D-Histidine <=> (2S)-2-Amino-4-{[(1R)-1-carboxy-2-(1H-imidazol-4-yl)ethyl]amino}butanoate + 5'-Methylthioadenosine (R12341, EC 2.5.1.152); catalysed by histidine 2-aminobutanoyltransferase (cntL, K23120).
3) (2S)-2-Amino-4-{[(1R)-1-carboxy-2-(1H-imidazol-4-yl)ethyl]amino}butanoate => Staphylopine. Staphylopine + NADP+ + H2O <=> (2S)-2-Amino-4-{[(1R)-1-carboxy-2-(1H-imidazol-4-yl)ethyl]amino}butanoate + Pyruvate + NADPH + H+ (R12237, EC 1.5.1.52); catalysed by staphylopine/pseudopaline/yersinopine dehydrogenase (cntM, K23122).

## Required orthologs, block by block
1) histidine racemase (cntK, K01780)
2) histidine 2-aminobutanoyltransferase (cntL, K23120)
3) staphylopine/pseudopaline/yersinopine dehydrogenase (cntM, K23122)

## Logical definition
K01780 K23120 K23122

The module described above: Staphylopine biosynthesis, L-histidine => staphylopine
KEGG module M00949
Type: Pathway module

## Pathways
  D-Amino acid metabolism (map00470)
  Metabolic pathways (map01100)
